MNXR169315: chlorophyllide a reductase

Reaction: 2 oxidized [2Fe-2S]-[ferredoxin] + ADP + 3-deacetyl-3-(1-hydroxyethyl)bacteriochlorophyllide a + phosphate = 2 reduced [2Fe-2S]-[ferredoxin] + 3-devinyl-3-(1-hydroxyethyl)chlorophyllide a + ATP + H2O
Not balanced or not checked.
Compounds:
- oxidized [2Fe-2S]-[ferredoxin] (MNXM1089881; rheaG:10000)
- ADP (MNXM40333; chebi:456216), C10H12N5O10P2, charge -3, SMILES NC1=NC=NC2=C1N=CN2[C@@H]1O[C@H](COP(=O)([O-])OP(=O)([O-])[O-])[C@@H](O)[C@H]1O
- 3-deacetyl-3-(1-hydroxyethyl)bacteriochlorophyllide a (MNXM740376; chebi:90791), C35H36MgN4O6, charge -2, SMILES CC[C@H]1C2=CC3=C(C)C4=C5C(=C6[C@@H](CCC(=O)[O-])[C@H](C)C7=[N+]6[Mg-2]6(N8C(=C7)C(C)=C(C(C)O)C8=CC(=[N+]26)[C@@H]1C)N35)[C-](C(=O)OC)C4=O
- phosphate (MNXM9; chebi:43474), HO4P, charge -2, SMILES [H]OP(=O)([O-])[O-]
- reduced [2Fe-2S]-[ferredoxin] (MNXM1089882; rheaG:10001)
- 3-devinyl-3-(1-hydroxyethyl)chlorophyllide a (MNXM1108428; chebi:90792), C35H34MgN4O6, charge -2, SMILES CCC1=C(C)C2=[N+]3C1=CC1=C(C)C4=C5C(=C6[C@@H](CCC(=O)[O-])[C@H](C)C7=[N+]6[Mg-2]3(N3C(=C7)C(C)=C(C(C)O)C3=C2)N15)[C-](C(=O)OC)C4=O
- ATP (MNXM3; chebi:30616), C10H12N5O13P3, charge -4, SMILES NC1=NC=NC2=C1N=CN2[C@@H]1O[C@H](COP(=O)([O-])OP(=O)([O-])OP(=O)([O-])[O-])[C@@H](O)[C@H]1O
- H2O (WATER; mnx:WATER), H2O, charge 0, SMILES [H]O[H]
EC numbers: 1.3.7.15 (chlorophyllide a reductase)

The same reaction in each source database:
- Rhea 48948: 3-deacetyl-3-(1-hydroxyethyl)bacteriochlorophyllide a + 2 oxidized [2Fe-2S]-[ferredoxin] + ADP + phosphate = 3-devinyl-3-(1-hydroxyethyl)chlorophyllide a + 2 reduced [2Fe-2S]-[ferredoxin] + ATP + H2O + H(+)
